# Poxviridae RNA polymerase RPO18
KEGG ortholog K26702
